Regulated entity: ELN
Type: protein
Organism: Homo sapiens
Identifier: P15502
Protein name: Elastin

Curated causal relations that act on it:
1. EFEMP2 (EGF-containing fibulin-like extracellular matrix protein 2) up-regulates the activity of ELN by binding.
  Evidence (PMID 19570982; Homo sapiens): Fibulin-4 directly binds LOX, and this interaction enhances fibulin-4 binding to tropoelastin, thus forming a ternary complex that may be critical for elastin cross-linking.
2. FBLN5 (Fibulin-5) up-regulates ELN by binding.
  Evidence (PMID 19570982; Homo sapiens): Our data show that fibulin-5 can interact with tropoelastin or with fibrillin-1, implying a chaperone role for fibulin-5 in directing elastin onto microfibrils
3. FBLN5 (Fibulin-5) up-regulates the activity of ELN by binding.
  Evidence (PMID 18267938; Homo sapiens): The binding of tropoelastin fragments to fibulin-5 was directly proportional to their propensity to coacervate. Furthermore, the addition of fibulin-5 to tropoelastin facilitated coacervation. Taken together, the present study shows that fibulin-5 enhances elastic fiber formation in part by improving the self-association properties of tropoelastin.